iAM_Pf480: Selenoamino acid metabolism
Organism: Plasmodium falciparum 3D7
3 reactions and 1 gene.
The model file names no subsystems; reactions are grouped by the subsystem or pathway that their identifiers have in BiGG, VMH, KEGG or MetaCyc, so a group may be only a fragment of its pathway.

- Pyridoxine 5'-phosphate + Selenocysteine → L-Alanine + H+ + Pyridoxal 5'-phosphate + Selenide in the cytosol. Selenocysteine lyase, no gene assigned. MetaNetX MNXR104312.
- ATP + H2O + Selenide → AMP + Phosphate + Selenophosphate in the cytosol. Selenophosphate synthase (EC 2.7.9.3), encoded by PF3D7_0910400. Rhea 18740, 18739; KEGG R03595; MetaNetX MNXR104322.
- NADPH + Selenocysteine → L-Alanine + NADP+ + Selenide in the cytosol. Selenocysteine lyase (nadph), no gene assigned. MetaNetX MNXR104313.